A KEGG module

Reaction steps:
Step 1: Formate => CO2. Formate + NAD+ <=> H+ + CO2 + NADH (R00519, EC 1.17.1.9); catalysed by formate dehydrogenase major subunit (fdoG, fdhF, K00123), formate dehydrogenase iron-sulfur subunit (fdoH, fdsB, K00124), formate dehydrogenase subunit delta (fdsD, K00126), formate dehydrogenase subunit gamma (fdoI, fdsG, K00127). Genes: E. coli fdoG, fdoH, fdoI.
Step 2: CO2 => Formylmethanofuran. Formylmethanofuran + 2 Oxidized ferredoxin + H2O <=> Methanofuran + 2 Reduced ferredoxin + CO2 + 2 H+ (R03015, EC 1.2.7.12); catalysed by formylmethanofuran dehydrogenase subunit A (fwdA, fmdA, K00200), formylmethanofuran dehydrogenase subunit B (fwdB, fmdB, K00201), formylmethanofuran dehydrogenase subunit C (fwdC, fmdC, K00202), formylmethanofuran dehydrogenase subunit D (fwdD, fmdD, K00203), 4Fe-4S ferredoxin (fwdH, K00204), 4Fe-4S ferredoxin (fwdF, fmdF, K00205), 4Fe-4S ferredoxin (fwdG, K11260), formylmethanofuran dehydrogenase subunit E (fwdE, fmdE, K11261).
Step 3: Formylmethanofuran => 5-Formyl-5,6,7,8-tetrahydromethanopterin. Formylmethanofuran + 5,6,7,8-Tetrahydromethanopterin <=> Methanofuran + 5-Formyl-5,6,7,8-tetrahydromethanopterin (R03390, EC 2.3.1.101); catalysed by formylmethanofuran--tetrahydromethanopterin N-formyltransferase (ftr, K00672).
Step 4: 5-Formyl-5,6,7,8-tetrahydromethanopterin => 5,10-Methenyltetrahydromethanopterin. 5,10-Methenyltetrahydromethanopterin + H2O <=> 5-Formyl-5,6,7,8-tetrahydromethanopterin + H+ (R03464, EC 3.5.4.27); catalysed by methenyltetrahydromethanopterin cyclohydrolase (mch, K01499).
Step 5: 5,10-Methenyltetrahydromethanopterin => 5,10-Methylenetetrahydromethanopterin. 5,10-Methylenetetrahydromethanopterin + Coenzyme F420 + H+ <=> 5,10-Methenyltetrahydromethanopterin + Reduced coenzyme F420 (R04456, EC 1.5.98.1); catalysed by methylenetetrahydromethanopterin dehydrogenase (mtd, K00319).
Step 6: 5,10-Methylenetetrahydromethanopterin + Reduced coenzyme F420 => 5-Methyl-5,6,7,8-tetrahydromethanopterin + Coenzyme F420. 5,10-Methylenetetrahydromethanopterin + Reduced coenzyme F420 <=> 5-Methyl-5,6,7,8-tetrahydromethanopterin + Coenzyme F420 (R04464, EC 1.5.98.2); catalysed by 5,10-methylenetetrahydromethanopterin reductase (mer, K00320).
Step 7: Coenzyme F420 => Reduced coenzyme F420. Coenzyme F420 + Hydrogen <=> Reduced coenzyme F420 (R03025, EC 1.12.98.1); catalysed by coenzyme F420 hydrogenase subunit alpha (frhA, K00440), coenzyme F420 hydrogenase subunit beta (frhB, K00441), coenzyme F420 hydrogenase subunit delta (frhD, K00442), coenzyme F420 hydrogenase subunit gamma (frhG, K00443).
Step 8: From the product of step 6: 5-Methyl-5,6,7,8-tetrahydromethanopterin => 2-(Methylthio)ethanesulfonate. 5-Methyl-5,6,7,8-tetrahydromethanopterin + Coenzyme M + 2 Sodium cation(side 1) <=> 5,6,7,8-Tetrahydromethanopterin + 2-(Methylthio)ethanesulfonate + 2 Sodium cation(side 2) (R04347, EC 7.2.1.4); catalysed by tetrahydromethanopterin S-methyltransferase subunit A (mtrA, K00577), tetrahydromethanopterin S-methyltransferase subunit B (mtrB, K00578), tetrahydromethanopterin S-methyltransferase subunit C (mtrC, K00579), tetrahydromethanopterin S-methyltransferase subunit D (mtrD, K00580), tetrahydromethanopterin S-methyltransferase subunit E (mtrE, K00581), tetrahydromethanopterin S-methyltransferase subunit F (mtrF, K00582), tetrahydromethanopterin S-methyltransferase subunit G (mtrG, K00583), tetrahydromethanopterin S-methyltransferase subunit H (mtrH, K00584).
Step 9: 2-(Methylthio)ethanesulfonate + Coenzyme B => Methane + Coenzyme M 7-mercaptoheptanoylthreonine-phosphate heterodisulfide. Coenzyme B + 2-(Methylthio)ethanesulfonate <=> Coenzyme M 7-mercaptoheptanoylthreonine-phosphate heterodisulfide + Methane (R04541, EC 2.8.4.1); catalysed by methyl-coenzyme M reductase alpha subunit (mcrA, K00399), methyl-coenzyme M reductase beta subunit (mcrB, K00401), methyl-coenzyme M reductase gamma subunit (mcrG, K00402).
Step 10: Coenzyme M 7-mercaptoheptanoylthreonine-phosphate heterodisulfide => Coenzyme B. Coenzyme M 7-mercaptoheptanoylthreonine-phosphate heterodisulfide + Dihydromethanophenazine <=> Coenzyme B + Coenzyme M + Methanophenazine (R04540, EC 1.8.98.1).

Required orthologs, block by block:
Step 1: complex of [complex of formate dehydrogenase major subunit (fdoG, fdhF, K00123) + formate dehydrogenase (coenzyme F420) beta subunit (fdhB, K00125)] + optionally formate dehydrogenase iron-sulfur subunit (fdoH, fdsB, K00124) + optionally formate dehydrogenase subunit delta (fdsD, K00126) + optionally formate dehydrogenase subunit gamma (fdoI, fdsG, K00127)
Step 2: complex of formylmethanofuran dehydrogenase subunit A (fwdA, fmdA, K00200) + formylmethanofuran dehydrogenase subunit B (fwdB, fmdB, K00201) + formylmethanofuran dehydrogenase subunit C (fwdC, fmdC, K00202) + formylmethanofuran dehydrogenase subunit D (fwdD, fmdD, K00203) + optionally 4Fe-4S ferredoxin (fwdH, K00204) + optionally 4Fe-4S ferredoxin (fwdF, fmdF, K00205) + optionally formylmethanofuran dehydrogenase subunit E (fwdE, fmdE, K11261) + 4Fe-4S ferredoxin (fwdG, K11260)
Step 3: formylmethanofuran--tetrahydromethanopterin N-formyltransferase (ftr, K00672)
Step 4: methenyltetrahydromethanopterin cyclohydrolase (mch, K01499)
Step 5: methylenetetrahydromethanopterin dehydrogenase (mtd, K00319) or 5,10-methenyltetrahydromethanopterin hydrogenase (hmd, K13942)
Step 6: 5,10-methylenetetrahydromethanopterin reductase (mer, K00320)
Step 7: complex of coenzyme F420 hydrogenase subunit alpha (frhA, K00440) + coenzyme F420 hydrogenase subunit beta (frhB, K00441) + coenzyme F420 hydrogenase subunit delta (frhD, K00442) + coenzyme F420 hydrogenase subunit gamma (frhG, K00443)
Step 8: complex of tetrahydromethanopterin S-methyltransferase subunit A (mtrA, K00577) + tetrahydromethanopterin S-methyltransferase subunit B (mtrB, K00578) + tetrahydromethanopterin S-methyltransferase subunit C (mtrC, K00579) + tetrahydromethanopterin S-methyltransferase subunit D (mtrD, K00580) + tetrahydromethanopterin S-methyltransferase subunit E (mtrE, K00581) + optionally tetrahydromethanopterin S-methyltransferase subunit F (mtrF, K00582) + optionally tetrahydromethanopterin S-methyltransferase subunit G (mtrG, K00583) + tetrahydromethanopterin S-methyltransferase subunit H (mtrH, K00584)
Step 9: complex of methyl-coenzyme M reductase alpha subunit (mcrA, K00399) + methyl-coenzyme M reductase beta subunit (mcrB, K00401) + methyl-coenzyme M reductase gamma subunit (mcrG, K00402)
Step 10: complex of heterodisulfide reductase subunit A2 (hdrA2, K03388) + heterodisulfide reductase subunit B2 (hdrB2, K03389) + heterodisulfide reductase subunit C2 (hdrC2, K03390)

Logical definition:
((K00123+K00125)-K00124-K00126-K00127) (K00200+K00201+K00202+K00203-K00204-K00205-K11261+K11260) K00672 K01499 (K00319,K13942) K00320 (K00440+K00441+K00442+K00443) (K00577+K00578+K00579+K00580+K00581-K00582-K00583+K00584) (K00399+K00401+K00402) (K03388+K03389+K03390)

The module described above: Methanogenesis, formate => methane
KEGG module M00347
Class: Pathway module > Energy metabolism > Methane metabolism
This entry has been withdrawn from the current release.

Pathways:
- Methane metabolism

Comment:
- There is not mja:MJ_1190 in Refseq. (August 10, 2012)
- HdrA (K03388) might be pseudogene in the M. jannaschii genome.

References:
- Liu Y and Whitman WB. Metabolic, phylogenetic, and ecological diversity of the methanogenic archaea. Ann N Y Acad Sci 1125:171-89 (2008)
- Thauer RK et al. Methanogenic archaea: ecologically relevant differences in energy conservation. Nat Rev Microbiol 6:579-91 (2008)
- Wilting R et al. Selenoprotein synthesis in archaea: identification of an mRNA element of Methanococcus jannaschii probably directing selenocysteine insertion. J Mol Biol 266:637-41 (1997) PMID:9102456
- Rother M and Krzycki JA. Selenocysteine, pyrrolysine, and the unique energy metabolism of methanogenic archaea. Archaea 2010 (2010)
